ModelSEED biochemistry: compounds

staphyloferrin B (cpd23485): formula C16H22N4O11, charge -2, mass 448.0; SMILES [NH3+][C@@H](CNC(=O)CC(O)(CC(=O)NCCNC(=O)CCC(=O)C(=O)[O-])C(=O)[O-])C(=O)[O-]; InChIKey SIAZVTIHOHTZDD-UOCSPZAXSA-L; synonyms 5-[(2-{[(3S)-5-{[(2S)-2-amino-2-carboxyethyl]amino}-3-carboxy-3-hydroxy-5-oxopentanoyl]amino}ethyl)amino]-2,5-dioxopentanoate; MetaCyc CPD-12590; reaction: ATP + 2-Oxoglutarate + 2-[(L-alanin-3-ylcarbamoyl)methyl]-3-(2-aminoethylcarbamoyl)-2-hydroxypropanoate <=> PPi + AMP + H+ + staphyloferrin B (rxn42395)
(E,E,E)-geranylgeranyl cysteine (cpd23486): formula C23H39NO2S, charge 0, mass 393.0; SMILES CC(C)=CCC/C(C)=C/CC/C(C)=C/CC/C(C)=C/CSCC([NH3+])C(=O)[O-]; InChIKey ZVHYBHXYDZELLD-YKBIRWAZSA-N; synonyms (E,E,E)-geranylgeranylcysteine; all-trans-geranylgeranylcysteine; cysteine, S-(3,7,11,15-tetramethyl-2,6,10,14-hexadecatetraenyl)-, (E,E,E)-; cysteine, S-[(2E,6E,10E)-3,7,11,15-tetramethyl-2,6,10,14-hexadecatetraen-1-yl]-; MetaCyc CPD-12591
AFC (cpd23487): formula C20H32NO3S, charge -1, mass 367.0; SMILES CC(=O)N[C@@H](CSC/C=C(\C)CC/C=C(\C)CCC=C(C)C)C(=O)[O-]; InChIKey XTURYZYJYQRJDO-BNAHBJSTSA-M; synonyms N-acetyl-farnesylcysteine; L-cysteine, N-acetyl-S-[(2E,6E)-3,7,11-trimethyl-2,6,10-dodecatrien-1-yl]-; N-Acetyl-S-trans,trans-farnesyl-L-cysteine; N-acetyl-L-farnesylcysteine; N-acetyl-S-all-trans-farnesyl-L-cysteine; N-acetyl-S-farnesyl-L-cysteine; MetaCyc CPD-12592
(isocyanomethyl)benzene (cpd23490): formula C8H7N, charge 0, mass 118.0; SMILES [C-]#[N+]Cc1ccccc1; InChIKey RIWNFZUWWRVGEU-UHFFFAOYSA-N; synonyms benzyl isocyanide; MetaCyc CPD-12596
N-butylformamide (cpd23491): formula C5H11NO, charge 0, mass 101.0; SMILES CCCCNC=O; InChIKey QQGNLKJAIVSNCO-UHFFFAOYSA-N; synonyms N-n-butylformamide; butylformamide; MetaCyc CPD-12598; reaction: H2O + N-butylformamide => Formate + Butylamine (rxn60365)
2-isocyano-naphthalene (cpd23492): formula C11H7N, charge 0, mass 154.0; SMILES [C-]#[N+]c1ccc2ccccc2c1; InChIKey ZZKQDMRCHFQQCQ-UHFFFAOYSA-N; synonyms 2-naphthyl isocyanide; MetaCyc CPD-12599
2-chloro-5-hydroxylaminophenol (cpd23495): formula C6H6ClNO2, charge 0, mass 159.0; SMILES ONc1cccc(Cl)c1O; InChIKey WVNYAOFZOVIPNB-UHFFFAOYSA-N; MetaCyc CPD-12618
14'-(3,4-dihydroxy-5'-alkenyl) phenyl-3-[9'E,11' E,13' Z-pentacatrienl]catechol (cpd23498): formula C42H58O4, charge 0, mass 626.0; SMILES CC/C=C/C=C/C=C\CCCCCCCc1c(C(C)/C=C/C=C/C=C\CCCCCCCc2cccc(O)c2O)ccc(O)c1O; InChIKey RIAWVQFBXPMMDD-WDTFGNNBSA-N; synonyms dimeric urushiol; MetaCyc CPD-12622; reaction: 2 3-(8'Z,11' E,13' Z-pentadecatrienyl )catechol <=> 2 H+ + 14'-(3,4-dihydroxy-5'-alkenyl) phenyl-3-[9'E,11' E,13' Z-pentacatrienl]catechol (rxn22024)
CPD-12642 (cpd23507): formula C3H2O3R, charge -1; SMILES *C(=O)CC(=O)[O-]; synonyms 3-Keto acid; 3-Oxo acid; 3-Oxy acid; 3-Oxygen acid; 3-oxo monocarboxylic acid anions; 3-oxy acid; 3-oxygen acid; a 3-ketoacid; KEGG C01656; MetaCyc A-3-OXO-ACID, CPD-12642; ChEBI 35973; obsolete
2-(2-Hydroxy-phenyl)-chroman-4-one (cpd23513): formula C15H12O6, charge 0, mass 288.0; SMILES O=C1CC(c2cccc(O)c2O)Oc2c(O)cc(O)cc21; InChIKey IPJPEHHOBJDDIZ-UHFFFAOYSA-N; synonyms 2-hydroxyflavanone; MetaCyc CPD-12650
2,5-dihydroxybenzoate 2-O-beta-D-glucoside (cpd23518): formula C13H15O9, charge -1, mass 316.0; SMILES O=C([O-])c1cc(O)ccc1O[C@@H]1O[C@H](CO)[C@@H](O)[C@H](O)[C@H]1O; InChIKey GEZJVEGHJRPQEX-BZNQNGANSA-M; synonyms 2,5-dihydroxybenzoic acid 2-O-beta-D-glucoside; 2-(beta-D-glucopyranosyloxy)-5-hydroxy-benzoic acid; 5-hydroxy-2-[3,4,5-trihydroxy-6-(hydroxymethyl)oxan-2-yl]oxybenzoate; DHB2G; benzoic acid, 2-(beta-D-glucopyranosyloxy)-5-hydroxy-; MetaCyc CPD-12663; reaction: 2-O-beta-glucopyranosylsalicylic acid => 2,5-dihydroxybenzoate 2-O-beta-D-glucoside (rxn22061)
CDP-2-glycerol (cpd23521): formula C12H19N3O13P2, charge -2, mass 477.0; SMILES Nc1ccn([C@@H]2O[C@H](COP(=O)([O-])OP(=O)([O-])OC(CO)CO)[C@@H](O)[C@H]2O)c(=O)n1; InChIKey YPKWBIWRQWQACN-QCNRFFRDSA-L; synonyms cytidine-5'-diphosphate-glycerol; MetaCyc CPD-12670; reaction: CTP + H+ + Glycerol 2-phosphate <=> PPi + CDP-2-glycerol (rxn22069)
salinosporamide B (cpd23534): formula C15H21NO4, charge 0, mass 279.0; SMILES CC[C@H]1C(=O)N[C@@]2([C@@H](O)[C@@H]3C=CCCC3)C(=O)O[C@@]12C; InChIKey SCJZQKFFYIGMCI-SHTIJGAHSA-N; MetaCyc CPD-12685
salinosporamide D (cpd23535): formula C14H19NO4, charge 0, mass 265.0; SMILES C[C@H]1C(=O)N[C@@]2([C@@H](O)[C@@H]3C=CCCC3)C(=O)O[C@@]12C; InChIKey XSAPVTUEGDPTEC-BTXSVYSASA-N; MetaCyc CPD-12686
salinosporamide E (cpd23536): formula C16H23NO4, charge 0, mass 293.0; SMILES CCC[C@H]1C(=O)N[C@@]2([C@@H](O)[C@@H]3C=CCCC3)C(=O)O[C@@]12C; InChIKey UIVOURYCXDWHCU-BFPXCNAZSA-N; MetaCyc CPD-12689
cinnabaramide A (cpd23537): formula C19H29NO4, charge 0, mass 335.0; SMILES CCCCCC[C@H]1C(=O)N[C@@]2([C@@H](O)[C@@H]3C=CCCC3)C(=O)O[C@@]12C; InChIKey KAZLTNBVAYOUNF-MUAMBBPCSA-N; MetaCyc CPD-12690
(2S)-2-hydroxy-2-methylbutanenitrile (cpd23540): formula C5H9NO, charge 0, mass 99.0; SMILES CCC(C)(O)C#N; InChIKey VMEHOTODTPXCKT-UHFFFAOYSA-N; synonyms 2-Hydroxy-2-methylbutyronitriles; 2-hydroxy-2-cyanobutane; 2-hydroxy-2-methylbutanenitrile; butanone cyanohydrin; ethyl methyl ketone cyanohydrin; methyl ethyl cyanohydrin; methyl ethyl ketone cyanohydrin; MetaCyc 2-Hydroxy-2-methylbutyronitriles, CPD-12700; ChEBI 60954; obsolete
capnine (cpd23542): formula C17H37NO4S, charge 0, mass 351.0; SMILES CC(C)CCCCCCCCCCCC(O)C([NH3+])CS(=O)(=O)[O-]; InChIKey XMTQSVIYISYLNK-UHFFFAOYSA-N; MetaCyc CPD-12704
4-fuoro-5-O-sulphamoyladenosine (cpd23547): formula C10H13FN6O6S, charge 0, mass 364.0; SMILES Nc1ncnc2c1ncn2[C@@H]1O[C@](F)(COS(N)(=O)=O)[C@@H](O)[C@H]1O; InChIKey LTBCQBSAWAZBDF-MLTZYSBQSA-N; synonyms 4'-fluoro-5'-O-sulphamoyladenosine; nucleocidin; MetaCyc CPD-12712
1-fluoro-2-propanone (cpd23548): formula C3H5FO, charge 0, mass 76.0; SMILES CC(=O)CF; InChIKey MSWVMWGCNZQPIA-UHFFFAOYSA-N; synonyms 1-fluoroacetone; fluoroacetone; MetaCyc CPD-12713
fluorooleate (cpd23549): formula C18H32FO2, charge -1, mass 300.0; SMILES O=C([O-])CCCCCCC/C=C\CCCCCCCCF; InChIKey XZCKFYWUUUBKNC-UPHRSURJSA-M; synonyms fluorooleic acid; mega-fluoro-9-octadecenoic acid; MetaCyc CPD-12714
2-oxohepta--3,5-dienedioate (cpd23550): formula C7H4O5, charge -2, mass 170.0; SMILES O=C([O-])/C=C\C=C\C(=O)C(=O)[O-]; InChIKey WCKGDNDMGBXASH-TZFCGSKZSA-L; synonyms 2-oxohepta--3,5-dienedioic acid; MetaCyc CPD-12715; reaction: O2 + SALC => H+ + 2-oxohepta--3,5-dienedioate (rxn22096)
cyanidin 3-O-beta-(2-O-beta-D-glucuronosyl)-beta-D-glucoside (cpd23554): formula C27H27O17, charge -1, mass 624.0; SMILES O=C([O-])[C@H]1O[C@@H](O[C@H]2[C@H](Oc3cc4c([O-])cc(O)cc4[o+]c3-c3ccc(O)c(O)c3)O[C@H](CO)[C@@H](O)[C@@H]2O)[C@H](O)[C@@H](O)[C@@H]1O; InChIKey QLKOQFLYESIQLL-ZJNQYPEASA-M; synonyms 2-(3,4-dihydroxyphenyl)-3-{[2-O-beta-(beta-D-glucopyranuronosyl)-beta-D-glucopyranosyl]oxy}chromenium-5,7-diolate; cyanidin 3-O-(2-O-beta-D-glucuronosyl)-beta-D-glucoside; cyanidin 3-O-beta-(2-O-beta-D-glucosyluronate)-beta-D-glucoside; MetaCyc CPD-12729; ChEBI 77824; reaction: UDPglucuronate + Cyanidin 3-O-glucoside <=> UDP + H+ + cyanidin 3-O-beta-(2-O-beta-D-glucuronosyl)-beta-D-glucoside (rxn22112)
5,7-dihydroxy-6-methoxy-2-phenylchromen-4-one (cpd23555): formula C16H11O5, charge -1, mass 284.0; SMILES COc1c([O-])cc2oc(-c3ccccc3)cc(=O)c2c1O; InChIKey LKOJGSWUMISDOF-UHFFFAOYSA-M; synonyms 5-hydroxy-6-methoxy-4-oxo-2-phenyl-4H-chromen-7-olate; oroxylin A; MetaCyc CPD-12734; ChEBI 77939; reaction: Glucuronate + 5,7-dihydroxy-6-methoxy-2-phenylchromen-4-one => H2O + oroxylin A 7-O-beta-D-glucuronate (rxn43766)
(2R,3S)-2-amino-3-hydroxy-3-phenylpropanoate (cpd23556): formula C9H11NO3, charge 0, mass 181.0; SMILES [NH3+][C@@H](C(=O)[O-])[C@@H](O)c1ccccc1; InChIKey VHVGNTVUSQUXPS-SFYZADRCSA-N; synonyms D-threo-3-phenylserine; D-threo-phenylserine; D-threo-beta-phenylserine; MetaCyc CPD-12740
(2R,3R)-2-amino-3-hydroxy-3-phenylpropanoate (cpd23557): formula C9H11NO3, charge 0, mass 181.0; SMILES [NH3+][C@@H](C(=O)[O-])[C@H](O)c1ccccc1; InChIKey VHVGNTVUSQUXPS-HTQZYQBOSA-N; synonyms D-erythro-3-phenylserine; D-erythro-phenylserine; D-erythro-beta-phenylserine; MetaCyc CPD-12741
manoyl oxide (cpd23560): formula C20H34O, charge 0, mass 290.0; SMILES C=C[C@@]1(C)CCC2[C@@]3(C)CCCC(C)(C)C3CC[C@@]2(C)O1; InChIKey IGGWKHQYMAJOHK-NKBYQBPKSA-N; synonyms (13R)-8,13-epoxylabd-14-ene; MetaCyc CPD-12748; reaction: (13E)-8alpha-hydroxylabda-13-en-15-yl diphosphate => PPi + manoyl oxide (rxn22128)
2-decanol (cpd23561): formula C10H22O, charge 0, mass 158.0; SMILES CCCCCCCCC(C)O; InChIKey ACUZDYFTRHEKOS-UHFFFAOYSA-N; synonyms decan-2-ol; MetaCyc CPD-12749
13-epi manoyl oxide (cpd23562): formula C20H34O, charge 0, mass 290.0; SMILES C=C[C@]1(C)CCC2[C@@]3(C)CCCC(C)(C)C3CC[C@@]2(C)O1; InChIKey IGGWKHQYMAJOHK-DBYSVDLZSA-N; MetaCyc CPD-12751; reaction: (13E)-8alpha-hydroxylabda-13-en-15-yl diphosphate => PPi + 13-epi manoyl oxide (rxn22129)
N-acetyl-S-geranylgeranyl-L-cysteine (cpd23563): formula C25H40NO3S, charge -1, mass 435.0; SMILES CC(=O)N[C@@H](CSC/C=C(\C)CC/C=C(\C)CC/C=C(\C)CCC=C(C)C)C(=O)[O-]; InChIKey PKFBJSDMCRJYDC-GEZSXCAASA-M; MetaCyc CPD-12753
phosphit (cpd23564): formula H2O3P, charge -1, mass 82.0; SMILES O=[PH]([O-])O; InChIKey ABLZXFCXXLZCGV-UHFFFAOYSA-M; synonyms phosphite; MetaCyc CPD-12755
3-ethyl hydroxy acrylic acid (cpd23565): formula C5H9O3, charge -1, mass 118.0; SMILES CCC(O)CC(=O)[O-]; InChIKey REKYPYSUBKSCAT-UHFFFAOYSA-M; synonyms 3-hydroxypentanoate; 3-hydroxypentanoic acid; 3-hydroxyvalerate; beta-hydroxyvaleric acid; MetaCyc CPD-12765
xanthan dimer (cpd23574): formula C115H184O59P2, charge -4, mass 2574.0; SMILES CC(C)=CCC/C(C)=C/CC/C(C)=C/CC/C(C)=C/CC/C(C)=C/CC/C(C)=C/CC/C(C)=C/CC/C(C)=C/CC/C(C)=C/CC/C(C)=C/CC/C(C)=C/COP(=O)([O-])OP(=O)([O-])O[C@H]1O[C@H](CO)[C@@H](O[C@@H]2O[C@H](CO)[C@@H](O[C@H]3O[C@H](CO)[C@@H](O[C@@H]4O[C@H](CO)[C@@H](O)[C@H](O[C@H]5O[C@H](CO)[C@@H](O)[C@H](O)[C@@H]5O[C@@H]5O[C@H](C(=O)[O-])[C@@H](O[C@@H]6O[C@H](CO)[C@@H](O)[C@H](O)[C@@H]6O)[C@H](O)[C@H]5O)[C@H]4O)[C@H](O)[C@H]3O)[C@H](O[C@H]3O[C@H](CO)[C@@H](O)[C@H](O)[C@@H]3O[C@@H]3O[C@H](C(=O)[O-])[C@@H](O[C@@H]4O[C@H](CO)[C@@H](O)[C@H](O)[C@@H]4O)[C@H](O)[C@H]3O)[C@H]2O)[C@H](O)[C@H]1O; InChIKey XLCWVZZEIFORCS-UYKHHSJGSA-J; MetaCyc CPD-12780; reaction: 2 D-Man-beta-(1->4)-GlcA-beta-(1->2)-D-Man-alpha-(1->3)-D-Glc-beta-(1->4)-D-Glc-alpha-1-diphospho-ditrans,octacis-undecaprenol <=> H+ + xanthan dimer + all-trans-undecaprenyl diphosphate (rxn22147)
Reactive Blue 19 (cpd23583): formula C22H16N2O11S3, charge -2, mass 582.0; SMILES Nc1c(S(=O)(=O)[O-])cc(Nc2ccc(S(=O)(=O)CCOS(=O)(=O)[O-])cc2)c2c1C(=O)c1ccccc1C2=O; InChIKey MCBQTZHBHPEKHM-UHFFFAOYSA-L; MetaCyc CPD-12795
hypochlorite (cpd23586): formula HClO, charge 0, mass 52.0; SMILES OCl; InChIKey QWPPOHNGKGFGJK-UHFFFAOYSA-N; MetaCyc CPD-12800; reaction: hypochlorite + CPLX0-7970 <=> CPLX0-8075 (rxn28791)
diterpene glycoside (cpd23587): formula C36H56O12, charge 0, mass 680.0; SMILES C=CC(C)(C)OC[C@H]1O[C@H](O[C@@H]2C3=C([C@H](C)COC(C)=O)C[C@H](O)[C@]3(C)/C=C3/[C@@H](COC)CC[C@H]3[C@@H](C)[C@H]2O)[C@H](O)[C@@H](OC(C)=O)[C@@H]1O; InChIKey KXTYBXCEQOANSX-WYKQKOHHSA-N; synonyms fuscicoccin A; fusicoccin; MetaCyc CPD-12803; reaction: diterpene glucoside => diterpene glycoside (rxn22184)
heme-thiolate (cpd23590): formula C38H35FeN6O6R2S, charge -2; SMILES *NC(=O)[C@H](C[S][Fe]1[n]2c3c(C)c(C=C)c2C=c2[nH]c(c(C=C)c2C)=Cc2c(C)c(C=CC(=O)[O-])c([n]21)C=c1[nH]c(c(C)c1CCC(=O)[O-])=C3)NC(*)=O; synonyms a heme-thiolate prosthetic group; MetaCyc CPD-12809
3,3',5,5'-tetramethylbenzidine (cpd23592): formula C16H20N2, charge 0, mass 240.0; SMILES Cc1cc(-c2cc(C)c(N)c(C)c2)cc(C)c1N; InChIKey UAIUNKRWKOVEES-UHFFFAOYSA-N; MetaCyc CPD-12812
cardiolipin (tetrahexadecanoyl, n-C16:0) (cpd23601): formula C73H140O17P2, charge -2, mass 1352.0; SMILES CCCCCCCCCCCCCCCC(=O)OC[C@H](COP(=O)([O-])OCC(O)COP(=O)([O-])OC[C@@H](COC(=O)CCCCCCCCCCCCCCC)OC(=O)CCCCCCCCCCCCCCC)OC(=O)CCCCCCCCCCCCCCC; InChIKey GRTNLBQYBYZCCM-ULKDXPJMSA-L; MetaCyc CPD-12824